Thermodynamics of the reactions of sucrose synthase (EC 2.4.1.13), NIST TECRDB

UDPglucose(aq) + D-fructose(aq) = UDP(aq) + sucrose(aq)
  Cardini C.E.; Leloir L.F.; Chiriboga J.; J. Biol. Chem.; 214 149 (1955). Method: spectrophotometry. Buffer: Tris.
  - K' 5, T 310.15 K, pH 7.4, rating C
UDPglucose(aq) + D-fructose(aq) = UDP(aq) + sucrose(aq)
  Dijardin A.; Rochat C.; Boutin J.-P.; Planta; 201 128 (1997). Method: enzymatic assay and spectrophotometry. Buffer: {Hepes (0.050 mol dm-3) + NaOH} and {Ches (0.050 mol dm-3) + NaOH}.
  - K' 6.7, T 303.15 K, pH 7, rating B
  - K' 250, T 303.15 K, pH 9.4, rating B
UDPglucose(aq) + D-fructose(aq) = UDP(aq) + sucrose(aq)
  Delmer D.P.; J. Biol. Chem.; 247 3822 (1972). Method: chromatography and radioactivity. Buffer: Tris.
  - K' 6.7, T 298.15 K, pH 7.5, rating B
UDPglucose(aq) + D-fructose(aq) = UDP(aq) + sucrose(aq)
  Milner Y.; Avigad G.; Israel J. Chem.; 2 316 (1964).
  - K' 1.3, T 298.15 K, pH 7.2, rating D
UDPglucose(aq) + D-fructose(aq) = UDP(aq) + sucrose(aq)
  Murata T.; Sugiyama T.; Minamikawa T.; Akazawa T.; Arch. Biochem. Biophys.; 113 34 (1966). Method: chromatography and radioactivity. Buffer: Tris (0.16 mol dm-3).
  - K' 3.3, T 310.15 K, pH 7.4, rating B
UDPglucose(aq) + D-fructose(aq) = UDP(aq) + sucrose(aq)
  Avigad G.; J. Biol. Chem.; 239 3613 (1964). Method: spectrophotometry. Buffer: Tris.
  - K' 1.6, T 303.15 K, pH 7.6, rating B
ADPglucose(aq) + D-fructose(aq) = ADP(aq) + sucrose(aq)
  Murata T.; Sugiyama T.; Minamikawa T.; Akazawa T.; Arch. Biochem. Biophys.; 113 34 (1966). Method: chromatography and radioactivity. Buffer: Tris (0.16 mol dm-3).
  - K' 1.6, T 310.15 K, pH 7.4, rating B